Curated chemical-gene interactions, Comparative Toxicogenomics Database
Organism: unidentified dogfish

Effects on cell and tissue processes:
- the compound affects the reaction [Cadmium results in decreased phosphatase activity], in Salt Gland (PMID 8393220)

Compound: Magnesium (MeSH D008274)
